Target: HSPB6
Organism: Homo sapiens
Identifier: O14558
Protein name: Heat shock protein beta-6

Regulation collected from pathway and interaction resources:
- PRKACA (cAMP-dependent protein kinase catalytic subunit alpha) inhibits HSPB6 [HPRD, PhosphoSite, SIGNOR, iPTMnet; PMID 11749379, 10196226, 12133854, 12716456, 15829720, 17084643, 18790732, 19850943, 20833797, 21334344, 22731613, 22794279, 25446653, 26443497, 27046040]
- HSPB8 (Heat shock protein beta-8) acts on HSPB6 [HPRD, Lit-BM-17, PhosphoPoint, SPIKE; PMID 16225851, 17145710]
- PRKD1 (Serine/threonine-protein kinase D1) acts on HSPB6 [PhosphoSite, RLIMS-P, iPTMnet; PMID 26443497]
- Signalling regulators without a cited paper, each inhibits HSPB6: HSPB1 [Wang]
- Phosphorylation at Ser16 by PRKACA [HPRD, KEA, PhosphoSite, SIGNOR; PMID 11749379, 10196226]; PRKD1 [PhosphoSite, RLIMS-P; PMID 26443497]; PRKG1 [PhosphoSite]
- Binding partners, no direction known: YWHAG [HINT, HPRD; PMID 15598710, 17109079]

Intercellular roles and location: ecm, extracellular, intracellular, secreted